MNXR195977: malonyl-CoA:pelargonidin-3-O-(6-caffeoyl-beta-D-glucoside)-5-O-beta-D-glucoside 6'''-O-malonyltransferase

Reaction: malonyl-CoA (MNXM1106093) + pelargonidin 3-O-(6-O-[(E)-caffeoyl]-beta-D-glucoside) 5-O-beta-D-glucoside (MNXM1371428) = 4'''-demalonylsalvianin (MNXM1371539) + CoA (MNXM727276)
Mass and charge balanced.
Compounds:
- malonyl-CoA (MNXM1106093; chebi:57384), C24H33N7O19P3S, charge -5, SMILES CC(C)(COP(=O)([O-])OP(=O)([O-])OC[C@H]1O[C@@H](N2C=NC3=C2N=CN=C3N)[C@H](O)[C@@H]1OP(=O)([O-])[O-])[C@@H](O)C(=O)NCCC(=O)NCCSC(=O)CC(=O)[O-]
- pelargonidin 3-O-(6-O-[(E)-caffeoyl]-beta-D-glucoside) 5-O-beta-D-glucoside (MNXM1371428; chebi:58640), C36H36O18, charge 0, SMILES O=C(/C=C/C1=CC(O)=C(O)C=C1)OC[C@H]1O[C@@H](OC2=CC3=C(O[C@@H]4O[C@H](CO)[C@@H](O)[C@H](O)[C@H]4O)C=C([O-])C=C3[O+]=C2C2=CC=C(O)C=C2)[C@H](O)[C@@H](O)[C@@H]1O
- 4'''-demalonylsalvianin (MNXM1371539; chebi:58638), C39H37O21, charge -1, SMILES O=C([O-])CC(=O)OC[C@H]1O[C@@H](OC2=C3C=C(O[C@@H]4O[C@H](COC(=O)/C=C/C5=CC(O)=C(O)C=C5)[C@@H](O)[C@H](O)[C@H]4O)C(C4=CC=C(O)C=C4)=[O+]C3=CC([O-])=C2)[C@H](O)[C@@H](O)[C@@H]1O
- CoA (MNXM727276; chebi:57287), C21H32N7O16P3S, charge -4, SMILES CC(C)(COP(=O)([O-])OP(=O)([O-])OC[C@H]1O[C@@H](N2C=NC3=C2N=CN=C3N)[C@H](O)[C@@H]1OP(=O)([O-])[O-])[C@@H](O)C(=O)NCCC(=O)NCCS
EC numbers: 2.3.1.172 (anthocyanin 5-O-glucoside 6'''-O-malonyltransferase)

The same reaction in each source database:
- KEGG R06799 (malonyl-CoA:pelargonidin-3-O-(6-caffeoyl-beta-D-glucoside)-5-O-beta-D-glucoside 6'''-O-malonyltransferase): Pelargonidin 3-O-(6-caffeoyl-beta-D-glucoside) 5-O-beta-D-glucoside + Malonyl-CoA <=> 4'''-Demalonylsalvianin + CoA
- MetaCyc 2.3.1.172-RXN: bisdemalonylsalvianin + malonyl-CoA => coenzyme A + monodemalonylsalvianin
- Rhea 21988: pelargonidin 3-O-(6-O-[(E)-caffeoyl]-beta-D-glucoside) 5-O-beta-D-glucoside + malonyl-CoA = 4'''-demalonylsalvianin + CoA
